Protein modification (part 1 of 2)

Organism: Bacillus subtilis 168
Source: SubtiWiki functional category

Parent categories: Information processing > Protein synthesis, modification and degradation

Sub-categories: Protein maturation; Protein kinases; Protein phosphatases; Protein acetylase/ deacetylase/ based on similarity; Protein acetylases/ deacetylases; Protein modification/ other

Genes and their functions (part 1 of 2):
- ctaG (BSU_14930): formation of functional cytochrome C-oxidase (caa3)
   localization: cell membrane (according to UniProt)
- defA (BSU_15720): translation
   product: formylmethionine deformylase
   EC: 3.5.1.88
   reaction: H2O + N-terminal N-formyl-L-methionyl-[peptide] => formate + N-terminal L-methionyl-[peptide] (according to UniProt); binds and inhibits ptkA during oxidative stress [PMID 38857388]
- lgt (BSU_34990): lipomodification of lipoproteins
   product: prolipoprotein diacylglyceryl transferase
   EC: 2.4.99.-
   reaction: 1,2-diacyl-sn-glycero-3-phospho-(1'-sn-glycerol) + L-cysteinyl-[prolipoprotein] => H+ + S-1,2-diacyl-sn-glyceryl-L-cysteinyl-[prolipoprotein] + sn-glycerol 1-phosphate (according to UniProt)
   localization: membrane associated [PMID 18763711]
- lhaT (BSU_22530): N-acetylation of lipoproteins
   product: lipoprotein heptaprenylglyceryl N-acetyl transferase
   reaction: Ac-HepG + α-amino cysteine group of diacylglyceryl lipoproteins => acetylated lipoproteins (the reaction takes place at the outer side of the membrane) [PMID 40626731]
   localization: integral membrane protein [PMID 40626731]
- map (BSU_01380): removal of N-terminal methionine from nascent proteins
   product: methionine aminopeptidase
   EC: 3.4.11.18
   reaction: Release of N-terminal amino acids, preferentially methionine, from peptides and arylamides (according to UniProt)
   localization: cytoplasm (according to Swiss-Prot)
- pcrB (BSU_06600): N-acetylation of lipoproteins
   product: heptaprenylglyceryl phosphate synthase
   reaction: production of heptaprenylglyceryl phosphate from heptaprenyl diphosphate and glycerol-1-phosphate [PMID 23322418]; all-trans-heptaprenyl diphosphate + sn-glycerol 1-phosphate => 3-heptaprenyl-sn-glycero-1-phosphate + diphosphate (according to UniProt)
- yflG (BSU_07690): removal of N-terminal methionine from nascent proteins
   product: methionine aminopeptidase
   reaction: Release of N-terminal amino acids, preferentially methionine, from peptides and arylamides (according to UniProt)
   localization: cytoplasm (according to Swiss-Prot)
- yvoF (BSU_34960): ether lipid synthesis, N-acetylation of lipoproteins
   product: heptaprenylglycerol processing acetyltransferase
   reaction: heptaprenylglyceryl + acetyl-CoA => acetylated heptaprenylglyceryl (Ac-HepG) [PMID 27226549]
- bceS (BSU_30390): resistance against toxic peptides
   product: two-component sensor kinase
   reaction: autophosphorylation, phosphorylation of bceR; ATP + protein L-histidine => ADP + protein N-phospho-L-histidine (according to UniProt)
   effectors: binding of bceB in the absence of bacitracin inhibits bceS autophosphorylation [PMID 25118291]
   modification: autophosphorylation on a His residue
   localization: cell membrane (according to Swiss-Prot)
- cheA (BSU_16430): chemotactic signal modulator
   product: two-component sensor kinase
   reaction: autophosphorylation, phosphorylation of cheY and cheB [PMID 11553614]; ATP + protein L-histidine => ADP + protein N-phospho-L-histidine (according to UniProt)
   effectors: phosphorylation of cheA is stimulated by interaction with the complex of deaminated mcpC-cheD [PMID 22931217]; the kinase activity of cheA is activated by chemoreceptors bound to cheD [PMID 23226535]
   modification: autophosphorylation on a His residue
   localization: membrane (according to UniProt); localizes to the cell poles [PMID 21098025]
- citS (BSU_07580): regulation of citrate uptake
   product: two-component sensor kinase
   reaction: autophosphorylation, phosphorylation of citT; ATP + protein L-histidine => ADP + protein N-phospho-L-histidine (according to UniProt)
   effectors: activity may be controlled by interaction with yflP [PMID 14499931]
   modification: autophosphorylation on a His residue
   localization: cell membrane (Heterogeneous) [PMID 16479537]
- comP (BSU_31690): regulation of genetic competence and quorum sensing
   product: two-component sensor kinase
   reaction: autophosphorylation; phosphorylation of comA when bound to comX; ATP + protein L-histidine => ADP + protein N-phospho-L-histidine (according to UniProt)
   effectors: comX (extracellular)
   modification: autophosphorylation on a His residue
   localization: cell membrane [PMID 18763711]
- cotH (BSU_36060): protection of cotU and cotC in the mother cell
   product: protein kinase
   reaction: autophosphorylation with ATP and subsequent phosphorylation of cotB and cotG on serine residues [PMID 32592201, 27185916]
   cofactors: Mn2+ [PMID 27185916]
   localization: inner spore coat
- cssS (BSU_33020): control of cellular responses to protein secretion stress
   product: two-component sensor kinase
   reaction: autophosphorylation, phosphorylation of cssR; ATP + protein L-histidine => ADP + protein N-phospho-L-histidine (according to UniProt)
   effectors: the extracellular loop domain is required for signal perception [PMID 22307758]
   modification: autophosphorylation on a His residue
   localization: cell membrane (according to Swiss-Prot); localized primarily at the division septum but also found in a punctate pattern with lower intensity throughout the cell cylinder [PMID 22307758]
- dctS (BSU_04450): regulation of the dctS-dctR-dctP operon
   product: two-component sensor kinase
   reaction: autophosphorylation, phosphorylation of dctR; ATP + protein L-histidine => ADP + protein N-phospho-L-histidine (according to UniProt)
   effectors: dctB and dctP act as co-sensors with dctS [PMID 24375102]
   modification: autophosphorylation on a His residue
   localization: cell membrane (according to Swiss-Prot)
- degS (BSU_35500): regulation of degradative enzyme and genetic competence
   product: two-component sensor kinase
   reaction: autophosphorylation, autodephosphorylation, phosphorylation of degU on Asp-56 [PMID 1901568]; ATP + protein L-histidine => ADP + protein N-phospho-L-histidine (according to UniProt)
   effectors: degQ (stimulation of autophosphorylation) [PMID 21965392]; inhibition of flagellar rotation stimulates kinase activity [PMID 23888912]
   modification: phosphorylation on Ser-76 [PMID 17218307], this stimulates phosphotransfer from His-189 to degU [PMID 21304896], the phosphorylyation is performed by prkD in vitro [PMID 21304896]; autophosphorylation on His-189
   localization: Cytoplasm (Homogeneous) [PMID 16479537]
- desK (BSU_19190): regulation of cold shock expression of des
   product: two-component sensor kinase
   reaction: autophosphorylation, phosphorylation of desR; ATP + desK L-histidine => ADP + desK-N-phospho-L-histidine (according to UniProt)
   cofactors: Mg2+ [PMID 36693130]
   effectors: unsaturated fatty acids are negative effectors of the system; acidic pH results in protonation of glutamate residues and breaking of intramolecular salt bridges, this results in helix destabilization, desR will not be activated [PMID 32823946]
   modification: autophosphorylation on a His residue
   localization: membrane (transmembrane segments)
- epsA (BSU_34370): biofilm formation
   localization: cell membrane (according to UniProt)
- epsB (BSU_34360): biofilm formation
   product: protein tyrosine kinase
   reaction: phosphorylation of epsE, to stimulate epsE activity and biofilm formation [PMID 25085422]; ATP + L-tyrosyl-[protein] => ADP + H+ + O-phospho-L-tyrosyl-[protein] (according to UniProt)
   modification: autophosphorylated on Tyr-225 and Tyr-227 [PMID 25085422]
- glnK (BSU_02440): regulation of the glsA-glnT operon
   product: two-component sensor kinase
   reaction: autophosphorylation, phosphorylation of glnL; ATP + protein L-histidine => ADP + protein N-phospho-L-histidine (according to UniProt)
   modification: autophosphorylation on a His residue
   localization: cell membrane (according to UniProt)
- hprK (BSU_35000): carbon catabolite repression,phosphorylation of HPr and crh proteins at Ser46
   product: HPr kinase/ phosphorylase
   reaction: HPr + ATP => HPr-S46-P + ADP + H+ (according to UniProt); HPr-S46-P + H+ + phosphate => HPr + diphosphate (according to UniProt)
- kinA (BSU_13990): initiation of sporulation
   product: two-component sensor kinase
   reaction: autophosphorylation, phosphorylation of spo0F; mainly active in the older, inner regions of a colony (with kinB) [PMID 21097618]; ATP + protein L-histidine => ADP + protein N-phospho-L-histidine (according to UniProt)
   effectors: interaction with pxpB or sda inhibits autophosphorylation of kinA [PMID 9334321, 15023339]; autophosphorylation is inhibited by sivA and bslA [PMID 23335417]; activated by interaction with NAD(+) that indicated poor respiratory activity of the cell [PMID 23599347], this has been falsified [PMID 28449380]
   modification: autophosphorylation on a His residue
   localization: cytoplasm
- kinB (BSU_31450): initiation of sporulation
   product: two-component sensor kinase
   reaction: autophosphorylation, phosphorylation of spo0F; mainly active in the older, inner regions of a colony (with kinA) [PMID 21097618]; senses potassium level in the medium during initiation of sliding [PMID 26152584]; senses changes in respiratory activity [PMID 23599347]; senses nutrient starvation in MM medium to initiate sporulation [PMID 29314743]; ATP + protein L-histidine => ADP + protein N-phospho-L-histidine (according to UniProt)
   effectors: activity is triggered at low respiratory activity, this depends on a functional interaction with the respiration apparatus [PMID 23599347]
   modification: autophosphorylation on a His residue
   localization: cell membrane (integral membrane protein) [PMID 23599347]
- kinC (BSU_14490): initiation of sporulation
   product: two-component sensor kinase
   reaction: autophosphorylation, phosphorylation and dephosphorylation of spo0F as part of the phosphorelay [PMID 35012345]; direct phosphorylation of spo0A [PMID 19114652]; mainly active in the younger, outer regions of a colony (with kinD) [PMID 21097618]; phosphorylates spo0A in response to the presence of surfactin [PMID 22882210], this has been refuted [PMID 25701730]; required for initiation of sliding together with kinB [PMID 26152584]
   effectors: activity is triggered by potassium leakage [PMID 19114652], this has been refuted [PMID 25701730]; activity is triggered by polyisoprenoid lipids formed by yisP [PMID 20713508]; activity is stimulated by the interaction with floT [PMID 26297017]
   modification: autophosphorylation on a His residue
   localization: cell membrane (Heterogeneous) [PMID 16479537]; co-localizes with floT in discrete foci in the membrane [PMID 20713508]; the localization of kinC in membrane microdomains depends on floA and floT [PMID 22882210], this has been refuted [PMID 25701730]
- kinD (BSU_13660): initiation of sporulation
   product: two-component sensor kinase
   reaction: autophosphorylation, phosphorylation of spo0F, regulates the onset of sporulation by inhibiting the activity of spo0A until matrix, or a component therein, is sensed PubMed; dual role as a phosphatase or a kinase, activity is linked to the presence of extracellular matrix in the biofilms [PMID 20689749]; mainly active in the younger, outer regions of a colony (with kinC) [PMID 21097618]; ATP + protein L-histidine => ADP + protein N-phospho-L-histidine (according to UniProt)
   effectors: activity is stimulated by direct or indirect interaction with med [PMID 21622736]; may respond to the presence of extracellular glycerol bioRxiv; L-malate seems to trigger KinD activity [PMID 22716461], but this effect may be indirect due to the excretion of pyruvate that directly binds the extracytoplasmic sensing domain of KinD [PMID 23436677]; kinase activity is triggered and phosphatase activity is decreased by increased osmotic pressure [PMID 22882172]; activity is triggered in the presence of glycerol + manganese [PMID 23564171]
   modification: autophosphorylation on a His residue
   localization: cell membrane (according to UniProt)
- kinE (BSU_13530): initiation of sporulation
   product: two-component sensor kinase
   reaction: autophosphorylation, phosphorylation of spo0F; ATP + protein L-histidine => ADP + protein N-phospho-L-histidine (according to UniProt)
   modification: autophosphorylation on a His residue
- liaS (BSU_33090): control of liaR activity in response to bacitracin
   product: two-component sensor kinase
   reaction: autophosphorylation, phosphorylation of liaR; dephosphorylation of liaR in the absence of the stress signal [PMID 23279150]; ATP + protein L-histidine => ADP + protein N-phospho-L-histidine (according to UniProt)
   effectors: LiaS kinase activity is inhibited by liaF, phosphatase acitivity is maintained by liaF in the absence of the stress signal [PMID 23279150]
   modification: autophosphorylation on a His residue
   localization: cell membrane (according to UniProt)
- lnrJ (BSU_08290): involved in resistance to linearmycin
   product: two-component sensor kinase
   reaction: autophosphorylation, phosphorylation of lnrK; ATP + protein L-histidine => ADP + protein N-phospho-L-histidine (according to UniProt)
   modification: autophosphorylation on a His residue
   localization: cell membrane (according to UniProt)
- lytS (BSU_28930): control of pyruvate utilization
   product: two-component sensor kinase
   reaction: ATP + L-histidine => ADP + N-phospho-L-histidine (according to UniProt)
   modification: autophosphorylation on a His residue
   localization: membrane (putative, due to presence of 5 membrane-spanning domains, according to Uniprot)
- malK (BSU_31520): regulation of malate uptake
   product: two-component sensor kinase
   reaction: autophosphorylation, phosphorylation of malR; ATP + protein L-histidine => ADP + protein N-phospho-L-histidine (according to UniProt)
   modification: autophosphorylation on a His residue
   localization: cell membrane (according to UniProt)
- mcsB (BSU_00850): control of ctsR activity
   product: protein arginine kinase
   reaction: phosphorylates and thereby targets non-functional ctsR for degradation by clpP/clpC [PMID 20852588]; phosphorylates and thereby targets mgsR for degradation by clpP/clpX [PMID 32477307]; forms a gated kinase chamber to mark aberrant bacterial proteins for degradation by clpC-clpP [PMID 34328418]; ATP + L-arginyl-[protein] => ADP + H+ + Nω-phospho-L-arginyl-[protein] (according to UniProt)
   modification: autophosphorylation on specific arginine residues [PMID 20852588, 21622759], dephosphorylation by ywlE [PMID 20852588, 21622759]; autophosphorylation stimulates mcsB activity as adaptor protein for clpC [PMID 21622759]
   localization: cytoplasm (according to UniProt)
- natK (BSU_02730): regulation of the natA-natB operon
   product: two-component sensor kinase
   reaction: autophosphorylation, phosphorylation of natR in response to sodium availability; ATP + protein L-histidine => ADP + protein N-phospho-L-histidine (according to UniProt)
   modification: autophosphorylation on a His residue
   localization: cell membrane (according to UniProt)
- phoR (BSU_29100): regulation of phosphate metabolism
   product: two-component sensor kinase
   reaction: autophosphorylation, phosphorylation of phoP; ATP + protein L-histidine => ADP + protein N-phospho-L-histidine (according to UniProt)
   effectors: activity is inhibited by binding of an intermediate of wall teichoic acid biosynthesis (lipid V composed of poly(glycerol phosphate) to the intracellular PAS domain of phoR [PMID 25315493]; the kinase activity is activated by an intermediate in the WTA biosynthetic pathway (product of tagA or tagB) [PMID 29644746]
   modification: autophosphorylation on a His residue in response to the the availability of an intermediate of wall teichoic acid bioynthesis, autophosphorylation is prevented by binding of this intermediate to the intracellular PAS domain of phoR [PMID 25315493]
   localization: cell membrane (according to UniProt)
- prkC (BSU_15770): regulation of growth and germination in response to muropeptides and Lipid II
   product: protein kinase
   EC: 2.7.11.1
   reaction: phosphorylation of walR on Thr-101 to stimulate its activity [PMID 26102633]; phosphorylates PrkA on Thr-217 [PMID 36041628]; phosphorylation of RodZ in response to lipid II abundance [PMID 36797487]
   effectors: activated by muropeptides [PMID 18984160]; lipid II [PMID 36797487]; gpsB, divIVA, and ezrA are required for stimulation of prkC activity [PMID 25845974]
   modification: phosphorylation on Thr-290 [PMID 17218307], autophosphorylation on multiple threonine residues [PMID 12842463, 20389117]
   localization: inner spore membrane [PMID 18984160]; membrane [PMID 12406230]; division septum [PMID 25845974]
- prkD (BSU_02030): unknown
   product: protein kinase D
   EC: 2.7.11.1
   reaction: ATP + L-seryl-[protein] => ADP + H+ + O-phospho-L-seryl-[protein] (according to UniProt); ATP + L-threonyl-[protein] => ADP + H+ + O-phospho-L-threonyl-[protein] (according to UniProt); phosphorylates degS on Ser-76 (in vitro) [PMID 21304896]
   modification: autophosphorylated on Thr-174 (in vitro) [PMID 20389117]
- psdS (BSU_34710): resistance against toxic peptides
   product: two-component sensor kinase
   reaction: autophosphorylation, phosphorylation of psdR; ATP + protein L-histidine => ADP + protein N-phospho-L-histidine (according to UniProt)
   modification: autophosphorylation on a His residue
   localization: cell membrane (according to UniProt)
- ptkA (BSU_36250): protein phosphorylation
   product: protein tyrosine kinase
   reaction: ATP + L-tyrosyl-[protein] => ADP + H+ + O-phospho-L-tyrosyl-[protein] (according to UniProt); autophosphorylation, phosphorylation of ugd, tuaD, ssbB, ssbB
   cofactors: ATP
   effectors: tkmA - transmembrane modulator, activates PtkA autophosphorylation and substrate phosphorylation [PMID 12970183]; the mutually exclusive interactions of PtsA with the modulator proteins tkmA, salA, and probably minD direct the kinase to different substrates [PMID 27725816]; activity is inhibited by defA during oxidative stress [PMID 388573888]
   modification: autophosphorylation at residues Y225, Y227 and Y228 (primary site) [PMID 20509597], dephosphorylated by ptpZ [PMID 15866923]
- resE (BSU_23110): regulation of aerobic and anaerobic respiration
   product: two-component sensor kinase
   reaction: autophosphorylation, phosphorylation of resD; ATP + protein L-histidine => ADP + protein N-phospho-L-histidine (according to UniProt)
   modification: autophosphorylation on a His residue
   localization: cell membrane (according to UniProt)
- rhgK (BSU_06950): unknown
   product: two-component sensor kinase
   reaction: autophosphorylation, phosphorylation of rhgL; ATP + protein L-histidine => ADP + protein N-phospho-L-histidine (according to UniProt)
   modification: autophosphorylation on a His residue
   localization: cell membrane (according to UniProt)
- rsbT (BSU_04690): control of sigB activity
   product: PP2C activator, protein serine kinase
   reaction: phosphorylation of rsbR, rsbRB, rsbRC, and rsbRD [PMID 21362065]; activation of rsbU phosphatase activity [PMID 40478890]; ATP + L-seryl-[protein] => ADP + H+ + O-phospho-L-seryl-[protein] (according to UniProt); ATP + L-threonyl-[protein] => ADP + H+ + O-phospho-L-threonyl-[protein] (according to UniProt)
   effectors: phosphorylated rsbR activates the kinase activity of rsbT [PMID 23320651]; activity is stimulated by light in a ytvA-dependent manner [PMID 23416074]
- rsbW (BSU_04720): control of SigB activity
   product: anti-sigma factor, protein serine kinase
   reaction: phosphorylation of rsbV; negative regulator (by binding) of sigB; ATP + L-seryl-[protein] => ADP + H+ + O-phospho-L-seryl-[protein] (according to UniProt); ATP + L-threonyl-[protein] => ADP + H+ + O-phospho-L-threonyl-[protein] (according to UniProt)
